# The Peptide Translocating Syndecan (Syndecan) Family (TC 9.A.35)

Transporter Classification Database family. Class 9: Incompletely Characterized Transport Systems; subclass 9.A: Recognized transporters of unknown biochemical mechanism.

Syndecans are transmembrane heparan sulfate proteoglycans. They are implicated in the binding of extracellular matrix components and growth factors. Syndecan is made as a precursor with a hydrophobic N-terminal leader peptide and a strongly hydrophobic C-terminal TMS which presumably anchors the protein in the membrane. Syndecan-4 and beta1 integrin protein levels and their localization in costameric structures are regulated by electrical activity by a mechanism that influences the adhesion properties of skeletal myotubes during differentiation (Ugarte et al. 2010). Multiple dimerizing motifs are present at different locations in the protein, including in the transmembrane domain, and these modulate the homo- and hetero-dimerization of syndecan (Chen et al. 2021). The conformations, interactions and functions of intrinsically disordered external domains of syndecans have been reviewed (Ricard-Blum and Couchman 2023). Syndecans link the cytoskeleton to calcium channels of the transient receptor potential class (TC# 1.A.4), compatible with roles as mechanosensors. In turn, syndecans influence actin cytoskeletal organization to impact ion transport, motility, adhesion and the extracellular matrix environment (Ricard-Blum and Couchman 2023).

Cell-penetrating peptides (CPPs) are short peptides capable of translocating across the plasma membrane of live cells and transporting conjugated compounds intracellularly. The first model cationic CPPs to be discovered were penetratin and TAT. CPPs may enter cells by mediation using a surface receptor. Letoha et al. (2010) reported that syndecan-4, the universally expressed isoform of the syndecan family of transmembrane proteoglycans, binds and mediates transport of the three most frequently utilized cationic CPPs (penetratin, octaarginine and TAT) into the cells. Quantitative uptake studies and mutational analyses demonstrate that attachment of the cationic CPPs is mediated by specific interactions between the heparan sulfate chains of syndecan-4 and the CPPs. Protein kinase C alpha is also involved in uptake. The data presented by Letoha et al. (2010) provide direct evidence for the receptor-mediated uptake of cationic CPPs. ESCRT-to-membrane coupling via ALIX/syntenin/syndecan-4 is required for completion of cytokinesis (Addi et al. 2020).

Syndecans, the evolutionarily conserved family of transmembrane proteoglycans, facilitate the cellular entry of SARS-CoV-2 (Hudák et al. 2021). Among syndecans, the lung abundant syndecan-4 is the most efficient in mediating SARS-CoV-2 uptake. The S1 subunit of the SARS-CoV-2 spike protein plays a dominant role in the virus's interactions with syndecans. Besides the polyanionic heparan sulfate chains, other parts of the syndecan ectodomain, such as the cell-binding domain, also contribute to the interaction with SARS-CoV-2. During virus internalization, syndecans colocalize with ACE2, suggesting a jointly shared internalization pathway. Both ACE2 and syndecan inhibitors exhibit significant efficacy in reducing the cellular entry of SARS-CoV-2, thus supporting the complex nature of internalization (Hudák et al. 2021).